RHEA:87539: butanoate + ATP + CoA = butanoyl-CoA + ADP + phosphate

Left side:
- butanoate [butyrate]: CHEBI:17968; formula C4H7O2, charge -1; SMILES CCCC(=O)[O-]
- ATP [ATP(4−)]: CHEBI:30616; formula C10H12N5O13P3, charge -4; SMILES Nc1ncnc2c1ncn2[C@@H]1O[C@H](COP(=O)([O-])OP(=O)([O-])OP(=O)([O-])[O-])[C@@H](O)[C@H]1O
- CoA [coenzyme A(4−)]: CHEBI:57287; formula C21H32N7O16P3S, charge -4; SMILES CC(C)(COP(=O)([O-])OP(=O)([O-])OC[C@H]1O[C@@H](n2cnc3c(N)ncnc32)[C@H](O)[C@@H]1OP(=O)([O-])[O-])[C@@H](O)C(=O)NCCC(=O)NCCS
Right side:
- butanoyl-CoA [butyryl-CoA(4−)]: CHEBI:57371; formula C25H38N7O17P3S, charge -4; SMILES CCCC(=O)SCCNC(=O)CCNC(=O)[C@H](O)C(C)(C)COP(=O)([O-])OP(=O)([O-])OC[C@H]1O[C@@H](n2cnc3c(N)ncnc32)[C@H](O)[C@@H]1OP(=O)([O-])[O-]
- ADP [ADP(3−)]: CHEBI:456216; formula C10H12N5O10P2, charge -3; SMILES Nc1ncnc2c1ncn2[C@@H]1O[C@H](COP(=O)([O-])OP(=O)([O-])[O-])[C@@H](O)[C@H]1O
- phosphate [hydrogenphosphate]: CHEBI:43474; formula HO4P, charge -2; SMILES O=P([O-])([O-])O
Status: approved, chemically balanced.

Enzymes curated in Swiss-Prot (4 proteins, 3 organisms):
- Archaeoglobus fulgidus (strain ATCC 49558 / DSM 4304 / JCM 9628 / NBRC 100126 / VC-16): AF_1211, Acyl-CoA synthetase [ADP-forming] I (O29057; experimental; PMID:11790732)
- Methanocaldococcus jannaschii (strain ATCC 43067 / DSM 2661 / JAL-1 / JCM 10045 / NBRC 100440) (Methanococcus jannaschii): MJ0590, Acyl-CoA synthetase [ADP-forming] (Q58010; experimental; PMID:11790732)
- Pyrococcus furiosus (strain ATCC 43587 / DSM 3638 / JCM 8422 / Vc1): acdBI, Acyl-CoA synthetase [ADP-forming] I subunit beta (E7FHP1; experimental; PMID:9119024); acdAI, Acyl-CoA synthetase [ADP-forming] I subunit alpha (E7FI45; experimental; PMID:9119024)

Literature: PMID:9119024
